MNXR135605: reaction in the MetaNetX namespace

Reaction: all-trans-zeaxanthin = thermozeaxanthin-15
Not balanced or not checked.
Compounds:
- all-trans-zeaxanthin (MNXM1364630; chebi:27547), C40H56O2, charge 0, SMILES CC1=C(/C=C/C(C)=C/C=C/C(C)=C/C=C/C=C(C)/C=C/C=C(C)/C=C/C2=C(C)C[C@@H](O)CC2(C)C)C(C)(C)C[C@H](O)C1
- thermozeaxanthin-15 (MNXM1372553; metacycM:CPD-19672), C61H94O8, charge 0, SMILES CC1=C(/C=C/C(C)=C/C=C/C(C)=C/C=C/C=C(C)/C=C/C=C(C)/C=C/C2=C(C)C[C@@H](OC3O[C@H](COC(=O)CCCCCCCCCCCC(C)C)[C@@H](O)[C@H](O)[C@H]3O)CC2(C)C)C(C)(C)C[C@H](O)C1

The same reaction in each source database:
- ModelSEED rxn07423: Zeaxanthin = Thermozeaxanthin-15
